One subsystem of plata_orig_xml (BioModels MODEL2408040005), a genome-scale metabolic model of an unnamed organism: 16 reactions and 9 genes.

1. 5-aminolevulinate synthase, EC 2.3.1.37
   Glycine + H + Succinyl_CoA → 5 Amino 4 oxopentanoate + CO2 + Coenzyme_A  (mitochondria)
   Genes: PFL2210w

2. 5aop_t
   5 Amino 4 oxopentanoate [mitochondria] ⇌ 5 Amino 4 oxopentanoate [apicoplast]

3. porphobilinogen synthase, EC 4.2.1.24
   2 5 Amino 4 oxopentanoate → 2 H2O + H + Porphobilinogen  (apicoplast)
   Genes: PF14_0381

4. hydroxymethylbilane synthase, EC 2.5.1.61
   H2O + 4 Porphobilinogen → Hydroxymethylbilane + 4 Ammonium  (apicoplast)
   Genes: PFL0480w

5. uroporphyrinogen-III synthase, EC 4.2.1.75
   Hydroxymethylbilane → H2O + Uroporphyrinogen_III  (apicoplast)

6. Uroporphyrinogen decarboxylase, EC 4.1.1.37
   4 H + Uroporphyrinogen_III → 4 CO2 + Coproporphyrinogen_III  (apicoplast)
   Genes: PFF0360w

7. coproporphyrinogen oxidase, EC 1.3.3.3
   Coproporphyrinogen_III + 2 H + O2 → 2 CO2 + 2 H2O + Protoporphyrinogen_IX  (apicoplast)
   Genes: PF11_0436

8. coproporphyrinogen oxidase, EC 1.3.3.3
   Coproporphyrinogen_III + 2 H + O2 → 2 CO2 + 2 H2O + Protoporphyrinogen_IX  (cytoplasm)
   Genes: PF11_0436

9. protoporphyrinogen oxidase, EC 1.3.3.4
   1.5 O2 + Protoporphyrinogen_IX → 3 H2O + Protoporphyrin  (cytoplasm)
   Genes: PF10_0275

10. ferrochelatase, EC 4.99.1.1
   Fe2 + Protoporphyrin → 2 H + Protoheme  (cytoplasm)
   Genes: MAL13P1_326

11. protoporphyrinogen oxidase, EC 1.3.3.4
   3 Fumarate + Protoporphyrinogen_IX → Protoporphyrin + 3 Succinate  (cytoplasm)
   Genes: PF10_0275

12. coproporphyrinogen oxidase, EC 1.3.3.3
   Coproporphyrinogen_III + 2 H + O2 → 2 CO2 + 2 H2O + Protoporphyrinogen_IX  (mitochondria)
   Genes: PF11_0436

13. protoporphyrinogen oxidase, EC 1.3.3.4
   1.5 O2 + Protoporphyrinogen_IX → 3 H2O + Protoporphyrin  (mitochondria)
   Genes: PF10_0275

14. protoporphyrinogen oxidase, EC 1.3.3.4
   3 Fumarate + Protoporphyrinogen_IX → Protoporphyrin + 3 Succinate  (mitochondria)
   Genes: PF10_0275

15. ferrochelatase, EC 4.99.1.1
   Fe2 + Protoporphyrin → 2 H + Protoheme  (apicoplast)
   Genes: MAL13P1_326

16. guanylate cyclase, EC 4.6.1.2
   GTP → 3 5 Cyclic GMP + Diphosphate  (cytoplasm)
   Genes: (MAL13P1_301) or (PF11_0395)

Subsystem: Cofactors PorphyrinMetabolism